Reaction: (-)-Sparteine <=> Cytisine
KEGG reaction R08420

Equation
(-)-Sparteine <=> Cytisine

Compounds
* Cytisine (C10763, C11H14N2O)
* (-)-Sparteine (C10783, C15H26N2)

Substrate-product pairs
* Cytisine / (-)-Sparteine (RC02257)

Pathways
* Tropane, piperidine and pyridine alkaloid biosynthesis (map00960)
* Biosynthesis of secondary metabolites (map01110)
